Inhibition of TSC complex formation by AKT (PKB)

Organism: Homo sapiens
Source: Reactome R-HSA-165181

Tuberous sclerosis complex (TSC) is a multi-system genetic disorder caused by loss of function mutations in one of the two tumor suppressors, TSC1 and TSC2, that form the protein complex known as the TSC complex, TSC1-TSC2, TSC1:TSC2 or hamartin-tuberin complex (reviewed in Huang and Manning 2008; Huang and Manning 2009). The TSC complex regulates mTORC1 activity by acting as a GTPase activating protein (GAP) for the small GTPase RHEB (reviewed in Huang and Manning 2008). The TSC complex converts GTP-bound RHEB, which activates mTORC1, to an inactive GDP-bound form, thus inhibiting mTORC1 activation (reviewed in Huang and Manning 2008). Phosphorylation of TSC2 on multiple sites by AKT (PKB) relieves the inhibitory effect of the TSC complex on RHEB (Inoki et al. 2002, reviewed in Huang and Manning 2009). AKT-mediated phosphorylation affects TSC2 function in at least two ways: first, phosphorylation decreases the activity of TSC2; second, phosphorylation destabilizes the TSC2 protein (Inoki et al. 2002). This destabilization is achieved by disrupting complex formation between TSC1 and TSC2 and inducing ubiquitination of the free TSC2 (Inoki et al. 2002). Phosphorylation of complexed TSC2 by AKT may result in the dissociation of the TSC1:TSC2 complex (Proud 2002). On the other hand, the TSC complex attenuates a regulatory negative feedback loop in which mTORC1-activated S6K1 (RPS6KB1) inhibits insulin-mediated activation of PI3K/AKT signaling and can promote tumorigenesis in some cancer types (reviewed in Hartung et al. 2025).
References, PMID: 15314020, 18466115, 39488444, 19143635, 12423332, 12172553

Part of: MTOR signalling

Steps (the source gives no order):

Reaction 1: Phosphorylation of complexed TSC2 by PKB
Equation: TSC1:TSC2 + 3 ATP => 3 ADP + TSC1:Inhibited TSC2-1-P
Compartment: cytosol
Catalyst: Active AKT, protein serine/threonine kinase activity (active unit: Active AKT) (EC 2.7.11.-)
Phosphorylation of TSC2 by AKT (PKB) disrupts TSC1:TSC2 heterodimer formation (Hay & Sonenberg 2004) inducing ubiquitination and degradation of both TSC1 and TSC2 through the proteasome pathway (Inoki et al. 2002 and Proud 2002). Degradation of TSC2 is not always seen; dissociation of TSC2 from the lysosomal membrane has been suggested as an alternative mechanism (Menon et al. 2014).
Where:
  TSC1:TSC2 = complex of TSC2, TSC1
  TSC1:Inhibited TSC2-1-P = complex of TSC1, p-S939,S1130,T1462-TSC2
  p-S939,S1130,T1462-TSC2: with O-phospho-L-serine at 939, O-phospho-L-serine at 1130, O-phospho-L-threonine at 1462
  Active AKT = any of p-T308,S473-AKT1, p-T309,S474-AKT2, p-T305,S472-AKT3
  p-T308,S473-AKT1: with O-phospho-L-threonine at 308, O-phospho-L-serine at 473
  p-T309,S474-AKT2: with O-phospho-L-threonine at 309, O-phospho-L-serine at 474
  p-T305,S472-AKT3: with O-phospho-L-threonine at 305, O-phospho-L-serine at 472
References, PMID: 12869586, 24529379, 12423332
Follows, from another pathway: PDPK1 phosphorylates AKT at T308 (in SARS-CoV-2 targets host intracellular signalling and regulatory pathways)

Reaction 2: Phosphorylation of TSC2 by AKT (PKB)
Equation: TSC2 + 3 ATP => 3 ADP + p-S939,S1130,T1462-TSC2
Compartment: cytosol
Catalyst: Active AKT, protein serine/threonine kinase activity (active unit: Active AKT) (EC 2.7.11.-)
AKT (PKB) phosphorylates TSC2 decreasing its activity and disrupting TSC1:TSC2 heterodimer formation (reviewed in Hay & Sonenberg 2004). AKT-mediated phosphorylation induces ubiquitination of the free TSC2 (Inoki et al. 2002). All three isoforms of AKT, AKT1 (Inoki et al. 2002), AKT2 (Kearny et al. 2019), and AKT3 (Wainstein et al. 2022) phosphorylate TSC2. AKT1 may be the dominant TSC2 kinase, with the involvement of different AKT isoforms depending on subcellular localization at which phosphorylated TSC2 is detected and the cell type (Wainstein et al. 2022).
References, PMID: 15314020, 36476861, 31548312, 12172553
Follows, from another pathway: PDPK1 phosphorylates AKT at T308 (in SARS-CoV-2 targets host intracellular signalling and regulatory pathways)

Genes (5): AKT1, AKT2, AKT3, TSC1, TSC2